APOA2
Organism: Homo sapiens
Protein name: Apolipoprotein A-II

Receptors in cell-cell communication lists:
- LDLR (Low-density lipoprotein receptor): listed by CellTalkDB, LIANA consensus, LRdb, NicheNet v2, OmniPath ligrecextra; PMID 32196115
- LRP1 (Prolow-density lipoprotein receptor-related protein 1): listed by CellTalkDB, LIANA consensus, LRdb, NicheNet v2, OmniPath ligrecextra; PMID 32196115
- LRP2 (Low-density lipoprotein receptor-related protein 2): listed by CellTalkDB, LIANA consensus, LRdb, NicheNet v2, OmniPath ligrecextra; PMID 32196115
- TREM2+TYROBP: listed by CellChatDB v2, CellPhoneDB v5, OmniPath ligrecextra; ApoA signalling; cell-cell contact; Signaling by Apolipoprotein; ligand-receptor; PMID 27477017
- TREM2 (Triggering receptor expressed on myeloid cells 2): listed by ConnectomeDB2025; PMID 27477018